Organism: Saccharomyces cerevisiae S288C
Source: CYC2008 curated catalogue

Subunits:
MLH1
MLH2

Method: Two-hybrid,Affinity Capture-Western
References: PMID 10570173

Complex: Mlh1p/Mlh2p complex